Organism: Homo sapiens (Human)

Sub-pathway: pyridoxal 5'-phosphate from pyridoxal
Step 1 of 1: Pyridoxal kinase, gene PDXK, UniProt O00764, EC 2.7.1.35
  pyridoxal + ATP => pyridoxal 5'-phosphate + ADP + H(+) [RHEA:10224] PMID:10987144, PMID:17766369, PMID:19351586, PMID:31187503, PMID:9099727
  pyridoxamine + ATP => pyridoxamine 5'-phosphate + ADP + H(+) [RHEA:25104] PMID:17766369
  pyridoxine + ATP => pyridoxine 5'-phosphate + ADP + H(+) [RHEA:25108] PMID:17766369
  Cofactors: Mg(2+), Zn(2+), Co(2+), Mn(2+)
  Regulation: Catalytic activity is inhibited competitively by 4-deoxypyridoxine, and is also inhibited by the benzodiazepine receptor ligands 1012S and ethyl-beta-carboline-3-carboxylate (PubMed:9099727). Inhibited by ginkgotoxin, theophylline, lamotrigine, enprofylline, theobromine, and caffeine (PubMed:22879864). Activity is increased in the presence of K(+)or Na(+) (PubMed:17766369).
  Location: Cytoplasm, cytosol
  Function: Catalyzes the phosphorylation of the dietary vitamin B6 vitamers pyridoxal (PL), pyridoxine (PN) and pyridoxamine (PM) to form pyridoxal 5'-phosphate (PLP), pyridoxine 5'-phosphate (PNP) and pyridoxamine 5'-phosphate (PMP), respectively (Probable) (PubMed:10987144, PubMed:17766369, PubMed:19351586, PubMed:31187503, PubMed:9099727). PLP is the active form of vitamin B6, and acts as a cofactor for over 140 different enzymatic reactions.
  Evidence for the pathway: experimental (PMID:31187503, PMID:17766369)

Sub-pathway: pyridoxamine 5'-phosphate from pyridoxamine
Step 1 of 1: Pyridoxal kinase, gene PDXK, UniProt O00764, EC 2.7.1.35
  pyridoxal + ATP => pyridoxal 5'-phosphate + ADP + H(+) [RHEA:10224] PMID:10987144, PMID:17766369, PMID:19351586, PMID:31187503, PMID:9099727
  pyridoxamine + ATP => pyridoxamine 5'-phosphate + ADP + H(+) [RHEA:25104] PMID:17766369
  pyridoxine + ATP => pyridoxine 5'-phosphate + ADP + H(+) [RHEA:25108] PMID:17766369
  Cofactors: Mg(2+), Zn(2+), Co(2+), Mn(2+)
  Regulation: Catalytic activity is inhibited competitively by 4-deoxypyridoxine, and is also inhibited by the benzodiazepine receptor ligands 1012S and ethyl-beta-carboline-3-carboxylate (PubMed:9099727). Inhibited by ginkgotoxin, theophylline, lamotrigine, enprofylline, theobromine, and caffeine (PubMed:22879864). Activity is increased in the presence of K(+)or Na(+) (PubMed:17766369).
  Location: Cytoplasm, cytosol
  Evidence for the pathway: curator inference (PMID:17766369)

Sub-pathway: pyridoxal 5'-phosphate from pyridoxamine 5'-phosphate
Step 1 of 1: Pyridoxine-5'-phosphate oxidase, gene PNPO, UniProt Q9NVS9, EC 1.4.3.5
  pyridoxine 5'-phosphate + O2 => pyridoxal 5'-phosphate + H2O2 [RHEA:15149] PMID:12824491, PMID:15182361
  pyridoxamine 5'-phosphate + O2 + H2O => pyridoxal 5'-phosphate + H2O2 + NH4(+) [RHEA:15817] PMID:12824491, PMID:15182361, PMID:15772097
  Cofactors: FMN
  Function: Catalyzes the oxidation of either pyridoxine 5'-phosphate (PNP) or pyridoxamine 5'-phosphate (PMP) into pyridoxal 5'-phosphate (PLP).
  Evidence for the pathway: curator inference (PMID:12824491, PMID:15772097)

Sub-pathway: pyridoxine 5'-phosphate from pyridoxine
Step 1 of 1: Pyridoxal kinase, gene PDXK, UniProt O00764, EC 2.7.1.35
  pyridoxal + ATP => pyridoxal 5'-phosphate + ADP + H(+) [RHEA:10224] PMID:10987144, PMID:17766369, PMID:19351586, PMID:31187503, PMID:9099727
  pyridoxamine + ATP => pyridoxamine 5'-phosphate + ADP + H(+) [RHEA:25104] PMID:17766369
  pyridoxine + ATP => pyridoxine 5'-phosphate + ADP + H(+) [RHEA:25108] PMID:17766369
  Cofactors: Mg(2+), Zn(2+), Co(2+), Mn(2+)
  Regulation: Catalytic activity is inhibited competitively by 4-deoxypyridoxine, and is also inhibited by the benzodiazepine receptor ligands 1012S and ethyl-beta-carboline-3-carboxylate (PubMed:9099727). Inhibited by ginkgotoxin, theophylline, lamotrigine, enprofylline, theobromine, and caffeine (PubMed:22879864). Activity is increased in the presence of K(+)or Na(+) (PubMed:17766369).
  Location: Cytoplasm, cytosol
  Evidence for the pathway: curator inference (PMID:17766369)

Sub-pathway: pyridoxal 5'-phosphate from pyridoxine 5'-phosphate
Step 1 of 1: Pyridoxine-5'-phosphate oxidase, gene PNPO, UniProt Q9NVS9, EC 1.4.3.5
  pyridoxine 5'-phosphate + O2 => pyridoxal 5'-phosphate + H2O2 [RHEA:15149] PMID:12824491, PMID:15182361
  pyridoxamine 5'-phosphate + O2 + H2O => pyridoxal 5'-phosphate + H2O2 + NH4(+) [RHEA:15817] PMID:12824491, PMID:15182361, PMID:15772097
  Cofactors: FMN
  Evidence for the pathway: curator inference (PMID:12824491)

Pathway: pyridoxal 5'-phosphate salvage (cofactor metabolism) in Homo sapiens (Human).
